# tm4sf5
Organism: Homo sapiens
Source: HPMR, functional category of intercellular communication
Parent category: receptor

Members (20):
- CD37, CD53, PRPH, PRPH2, ROM1, TM4SF1, TM4SF4, TM4SF5, TSPAN1, TSPAN12, TSPAN13, TSPAN16, TSPAN17, TSPAN18, TSPAN19, TSPAN2, TSPAN31, TSPAN32, UPK1A, UPK1B